# UDPglucose 6-dehydrogenase
KEGG ortholog K00012
Symbol: UGDH, ugd
EC: 1.1.1.22

Reactions catalysed:
- UDP-glucose + H2O + 2 NAD+ <=> UDP-glucuronate + 2 NADH + 2 H+ (R00286)

Pathways:
- Pentose and glucuronate interconversions (map00040)
- Ascorbate and aldarate metabolism (map00053)
- Amino sugar and nucleotide sugar metabolism (map00520)
- O-Antigen nucleotide sugar biosynthesis (map00541)
- Metabolic pathways (map01100)
- Microbial metabolism in diverse environments (map01120)
- Biosynthesis of cofactors (map01240)
- Biosynthesis of nucleotide sugars (map01250)

Modules:
- Glucuronate pathway (uronate pathway) (M00014)
- Ascorbate biosynthesis, animals, glucose-1P => ascorbate (M00129)
- Und-P-alpha-L-Ara4N biosynthesis, UDP-Glc => UDP-L-Ara4FN => Und-P-alpha-L-Ara4N (M00761)
- UDP-Xyl/L-Ara biosynthesis, UDP-Glc => UDP-Xyl => UDP-L-Ala (M00997)
- UDP-GlcA/GalA biosynthesis, UDP-Glc => UDP-GlcA => UDP-GalA (M00999)

Diseases:
- Early infantile epileptic encephalopathy (H00606)

Functional classification:
- Enzymes > 1. Oxidoreductases > 1.1  Acting on the CH-OH group of donors > 1.1.1  With NAD+ or NADP+ as acceptor > 1.1.1.22  UDP-glucose 6-dehydrogenase

Genes in model organisms:
- Homo sapiens (human): UGDH
- Mus musculus (house mouse): Ugdh
- Drosophila melanogaster (fruit fly): sgl
- Caenorhabditis elegans (nematode): sqv-4
- Arabidopsis thaliana (thale cress): UGD1, AT3G01010, UGD2, UGD3, UDG4
- Escherichia coli K-12 MG1655: ugd
- Bacillus subtilis subsp. subtilis 168: ytcA, tuaD, ywqF
- Rattus norvegicus (rat): Ugdh
- Danio rerio (zebrafish): ugdh
- Oryza sativa japonica (Japanese rice): Os-UGD1, Os-UGD2, Os-UGD3, Os-UGD4, Os-UGD5
- Mycobacterium tuberculosis H37Rv: udgA
- Pseudomonas aeruginosa PAO1: PA2022, PA3559
- Synechocystis sp. PCC 6803: slr1299

Cross-references:
- COG: COG1004
- GO: 0003979

References:
- Sennett NC et al. Conformational flexibility in the allosteric regulation of human UDP-alpha-D-glucose 6-dehydrogenase. Biochemistry 50:9651-63 (2011) doi:10.1021/bi201381e
